Bile acid biosynthetic pathways
Bile Acid Signaling in Metabolic Disease and Drug Therapy. Tiangang Li, et al. Pharmacol Rev. 2014 Oct;66(4):948-983. PMC4180336, F2

Bile acid biosynthetic pathways. Two major bile acid biosynthetic pathways are shown. In the classic pathway, cholesterol is converted to 7α-hydroxycholesterol by the rate-limiting enzyme CYP7A1, which is located in the ER. The 3β-hydroxysteroid dehydrogenase (3βHSD, HSD3B7) converts 7α-hydroxycholesterol to 7α-hydroxy-4-cholesten-3-one (C4), which is converted to 7α,12α-dihydroxy-4-cholesten-3-one by a sterol 12α-hydroxylase (CYP8B1) leading to synthesis of CA. Without 12α-hydroxylation by CYP8B1, C4 is eventually converted to CDCA. The mitochondrial sterol 27-hydroxylase (CYP27A1) catalyzes the steroid side chain oxidation in both CA and CDCA synthesis. In the alternative pathway, cholesterol is first converted to 27-hydroxycholesterol by CYP27A1. Oxysterol 7α- hydroxylase (CYP7B1) catalyzes hydroxylation of 27-hydroxycholesterol to 3β,7α-dihydroxy-5-cholestenoic acid, which eventually is converted to CDCA. Oxysterol 7α-hydroxylase (CYP7B1) is nonspecific and can also catalyze hydroxylation of 25-hydroxycholesterol to 5-cholesten-3β,7α,25-triol. In the large intestine, bacterial 7α-dehydroxylase removes a hydroxyl group from C-7 and converts CA to DCA and CDCA to LCA. In mouse liver, most of CDCA is converted to α- and β-MCA. In the intestine, bacterial 7α-dehydroxylase activity convers CA and CDCA to DCA and LCA, respectively. CYP3A1 and epimerase also convert CDCA to the secondary bile acids, including THCA, TMDCA, ω-MCA, THDCA, and TUDCA. LCA and ω-MCA are excreted into feces. THCA, taurohyocholic acid; THDCA, taurohyodeoxycholic acid; TMDCA, tauromurideoxycholic acid.

Candidate Homo sapiens genes, from OCR of the figure and alias matching: CYP27A1, CYP7A1, CYP7B1, CYP8B1
